# TRIM46 (tripartite motif containing 46)

Organism: Homo sapiens
Source: UbiBrowser, known E3 ligase substrates

E3 family: RING

Substrates (1):
- PPARA (peroxisome proliferator activated receptor alpha): TRIM46 acts as an oncogene in OS by interactingwith and ubiquitinating PPAR alpha, resulting in the activation of NF-kappa B signaling pathway; PMID 32295675
